EC 2.4.1.19: cyclomaltodextrin glucanotransferase (BRENDA) (part 18 of 18)
Reaction: Cyclizes part of a (1->4)-alpha-D-glucan chain by formation of a (1->4)-alpha-D-glucosidic bond

Names used (continued):
- cyclodextrin glucanotransferase; Klebsiella pneumoniae, Niallia circulans, Thermoanaerobacterium thermosulfurigenes, Thermococcus sp., Thermoanaerobacter sp., Geobacillus stearothermophilus, Anaerobranca gottschalkii, Bacillus sp. (in: Bacteria), Brevibacillus brevis, Priestia megaterium, Bacillus licheniformis, Paenibacillus macerans, Cytobacillus firmus, Bacillus ohbensis, Paenibacillus illinoisensis, Paenibacillus sp., Alkalihalobacillus clausii, Evansella clarkii, Salipaludibacillus agaradhaerens, Paenibacillus campinasensis, Paenibacillus pabuli, Paenibacillus graminis, Alkalihalobacillus pseudalcaliphilus, Microbacterium terrae, Bacillus sp. G-825-6, Trichoderma viride, Bacillus sp. DSM 2523 [Kelly 2009, Leemhuis 2010, Atanasova 2009, Kuo 2009, Lo 2009, Zhekova 2008, Zhekova 2009, Rostinawati 2015, Chen 2015, Koo 2015, Lee 2013, Yu 2015, de la Horra 2018, Rajput 2016, Sonnendecker 2019a, Koh 2016, Gonzalez-Alfonso 2018, Nazir 2018, Han 2017, Sonnendecker 2017, Sonnendecker 2019b, Zhang 2018, M. Gholizadeh 2016]
- cyclodextrin glucosyltransferase; Thermoanaerobacter sp., Bacillus cereus, Paenibacillus macerans, Geobacillus stearothermophilus, Niallia circulans, Alkalihalobacillus alcalophilus, Paenibacillus sp., Anaerobranca gottschalkii, Paenibacillus sp. JK-12, Paenibacillus sp. JB-13, Bacillus sp. SK 13.002, Alkalihalobacillus pseudalcaliphilus, Bacillus sp. Y112 [Fiedorowicz 2009, Abdel-Naby 2015, Han 2020, Tao 2020, Schoeffer 2017, Tao 2019, Lin 2016, Zhang 2017, Han 2017, Li 2016c, Li 2020]
- cyclodextrin glycosyl transferase; Priestia flexa [Shwetha 2017]
- cyclodextrin glycosyltransferase; Paenibacillus sp., Paenibacillus pabuli, Paenibacillus macerans, Cytobacillus firmus, Lysinibacillus sphaericus, Thermoanaerobacter sp., Niallia circulans, Paenibacillus barengoltzii, Parageobacillus thermoglucosidasius [Charoensakdi 2007, Jemli 2008, Son 2008, Li 2009a, Savergave 2008, Moriwaki 2009, Svensson 2009, Costa 2009, Gaston 2009, Li 2009c, Kaulpiboon 2010a, Li 2016b, Gonzalez-Alfonso 2018, Huang 2016, Castillo 2018, Jia 2018]
- cyclodextrin-glycosyltransferase; Thermoanaerobacter sp. [Dura 2016]
- cyclodextrinase; Bacillus sp. (in: Bacteria) [de la Horra 2018]
- cyclomaltodextrin glucanyltransferase; Paenibacillus macerans [Yoon 2004, Yoon 2009]
- cyclomaltodextrin glycanotransferase; Geobacillus stearothermophilus, Niallia circulans, Paenibacillus macerans, Alkalihalobacillus alcalophilus, Thermoanaerobacter sp., Paenibacillus sp., Anaerobranca gottschalkii, Paenibacillus sp. JK-12, Paenibacillus sp. JB-13, Bacillus sp. SK 13.002 [Tao 2019]
- cyclomaltodextrin glycosyltransferase; Geobacillus stearothermophilus, Niallia circulans, Paenibacillus macerans, Alkalihalobacillus alcalophilus, Thermoanaerobacter sp., Paenibacillus sp., Anaerobranca gottschalkii, Paenibacillus sp. JK-12, Paenibacillus sp. JB-13, Bacillus sp. SK 13.002 [Tao 2019]
- gamma-CGTase; Alkalihalobacillus pseudalcaliphilus [Zhang 2017, Zhang 2018]
- M-CGTase; Paenibacillus macerans [Akimaru 1991]
- PFCGT; Pyrococcus furiosus [Lee 2007]
- Toruzyme (commercial preparation); Thermoanaerobacter sp. [Schoeffer 2013, Dura 2016, Schoeffer 2017, Ji 2020, Xia 2017]

Temperature Stability [°C]:
- 20 70 the enzyme retains more than 80% activity at 20-40°C for 30 min. The enzyme loses almost all activity when the storage temperature is higher than 70°C xw-6-66; Paenibacillus sp. [Li 2017b]
- 25 45 the purified enzyme is stable up to 45°C after pre-incubation in buffer for 1 h at pH 8.5; Bacillus sp. Y112 [Chen 2017]
- 70 purified enzyme, 30 min, 64% remaining activity; Niallia circulans [Vassileva 2007]
- 90 100 extremely heat-stable, stable above 100°C in presence of starch; Thermoanaerobacter sp. [Norman 1992]

pH Range:
- 4.5 6.7 more than 80% activity in the range 5.0-6.7; Thermoanaerobacter sp. [Norman 1992]
- 5 10 more than 60% activity between pH 6.0 and 10.0; Bacillus sp. Y112 [Chen 2017]
- 5 8 pH 5: soluble enzyme shows about 50% of maximal activity, soluble enzyme shows about 60% of maximal activity, pH 8: soluble enzyme shows 40% of maximal activity, immobilized enzyme shows about 50% of maximal activity; Paenibacillus macerans [Arya 2006]
- 5 9 the enzyme shows more than 50% activity between pH 5.0 and 9.0 xw-6-66; Paenibacillus sp. [Li 2017b]

Organism:
- ATCC 8244; Paenibacillus macerans [Arya 2006]
- LS-3C [Martins 2003]
- strains 20RF and 8SB, isolated from Bulgarian habitats; Alkalihalobacillus pseudalcaliphilus [Atanasova 2009]

Organic Solvent Stability:
- 2-butanol in 15% solution of 2-butanol, over 100% of the activity is retained in CGTase-cross-linking enzyme crystals while 28% of the activity remains in the case of soluble CGTase; Paenibacillus macerans [Kim 2003]
- acetonitrile in 15% solution of 2-butanol, over 100% of the activity is retained in CGTase-cross-linking enzyme crystals while 60% of the activity remains in the case of soluble CGTase; Paenibacillus macerans [Kim 2003]

Temperature Range [°C]:
- 30 80 the enzyme shows more than 50% activity between 30 and 80°C xw-6-66; Paenibacillus sp. [Li 2017b]
- 40 75 40°C: about 40% of maximal activity, 75°C: about 15% of maximal activity, soluble enzyme; Paenibacillus macerans [Kim 2003]
- 40 80 40°C: about 60% of maximal activity, 80°C: about 45% of maximal activity,cross-linked enzyme crystals; Paenibacillus macerans [Kim 2003]
- 40 80 40°C: immobilized enzyme shows about 55% of maximal activity, soluble enzyme about 65% of maximal activity, 80°C: immobilized enzyme shows about 50% loss of maximal activity, soluble enzyme shows about 70% of maximal activity; Paenibacillus macerans [Arya 2006]
- 50 60 the relative activity at 50°C and 60°C is 93% and 80%, respectively; Bacillus sp. Y112 [Chen 2017]

KM (mM):
- Km-value for starch: 0.0025 mg/ml (soluble enzyme), 0.0045 mg/ml (enzyme immobilized on alginate); Paenibacillus macerans [Arya 2006]

pH Optimum:
- 6 two maxima at pH 6.0 and pH 8.6; Niallia circulans [Vassileva 2007]
- 7 in sodium phosphate buffer xw-6-66; Paenibacillus sp. [Li 2017b]
- 7.5; Paenibacillus macerans [Arya 2006]
- 8.5; Bacillus sp. Y112 [Chen 2017]
- 8.6 two maxima at pH 6.0 and pH 8.6; Niallia circulans [Vassileva 2007]
- 9 assay at; Alkalihalobacillus pseudalcaliphilus [Atanasova 2009]

Ki (mM):
- Ki-value for starch: 0.01 mg/ml (soluble enzyme), 0.0055 mg/ml (enzyme immobilized on alginate); Paenibacillus macerans [Arya 2006]

Specific activity (µmol/min/mg):
- activities of free and immobilized enzymes, overview; Alkalihalobacillus pseudalcaliphilus [Atanasova 2009]

References:
[Akimaru 1991] Akimaru, K.; Yagi, T.; Yamamoto, S. Purification and properties of Bacillus coagulans cyclomaltodextrin glucanotransferase (1991), J. Ferment. Bioeng., 71, 322-328.
[Norman 1992] Norman, B.E.; Joergensen, S.T. Thermoanaerobacter sp. CGTase. Its properties and application (1992), Denpun Kagaku, 39, 101-108.
[Yoon 2004] Yoon, S.H.; Bruce Fulton, D.; Robyt, J.F. Enzymatic synthesis of two salicin analogues by reaction of salicyl alcohol with Bacillus macerans cyclomaltodextrin glucanyltransferase and Leuconostoc mesenteroides B-742CB dextransucrase (2004), Carbohydr. Res., 339, 1517-1529.
[Martins 2003] Martins, R.F.; Hatti-Kaul, R. Bacillus agaradhaerens LS-3C cyclodextrin glycosyltransferase: activity and stability features (2003), Enzyme Microb. Technol., 33, 819-827.
[Kim 2003] Kim, W.; Chae, H.; Park, C.; Lee, K. Stability and activity of crosslinking enzyme crystals of cyclodextrin glucanotransferase isolated from Bacillus macerans (2003), J. Mol. Catal. B, 26, 287-292.
[Arya 2006] Arya, S.K.; Srivastava, S.K. Kinetics of immobilized cyclodextrin gluconotransferase produced by Bacillus macerans ATCC 8244 (2006), Enzyme Microb. Technol., 39, 507-510.
[Vassileva 2007] Vassileva, A.; Atanasova, N.; Ivanova, V.; Dhulster, P.; Tonkova, A. Characterisation of cyclodextrin glucanotransferase from Bacillus circulans ATCC 21783 in terms of cyclodextrin production (2007), Ann. Microbiol., 57, 609-615.
[Lee 2007] Lee, M.H.; Yang, S.J.; Kim, J.W.; Lee, H.S.; Kim, J.W.; Park, K.H. Characterization of a thermostable cyclodextrin glucanotransferase from Pyrococcus furiosus DSM3638 (2007), Extremophiles, 11, 537-541.
[Charoensakdi 2007] Charoensakdi, R.; Murakami, S.; Aoki, K.; Rimphanitchayakit, V.; Limpaseni, T. Cloning and expression of cyclodextrin glycosyltransferase gene from Paenibacillus sp. T16 isolated from hot spring soil in northern Thailand (2007), J. Biochem. Mol. Biol., 40, 333-340.
[Jemli 2008] Jemli, S.; Ben Messaoud, E.; Ben Mabrouk, S.; Bejar, S. The cyclodextrin glycosyltransferase of Paenibacillus pabuli US132 strain: molecular characterization and overproduction of the recombinant enzyme (2008), J. Biomed. Biotechnol., 2008, 692573.
[Son 2008] Son, Y.J.; Rha, C.S.; Park, Y.C.; Shin, S.Y.; Lee, Y.S.; Seo, J.H. Production of cyclodextrins in ultrafiltration membrane reactor containing cyclodextrin glycosyltransferase from Bacillus macerans (2008), J. Microbiol. Biotechnol., 18, 725-729.
[Li 2009a] Li, Z.; Zhang, J.; Wang, M.; Gu, Z.; Du, G.; Li, J.; Wu, J.; Chen, J. Mutations at subsite -3 in cyclodextrin glycosyltransferase from Paenibacillus macerans enhancing alpha-cyclodextrin specificity (2009), Appl. Microbiol. Biotechnol., 83, 483-490.
[Kelly 2009] Kelly, R.M.; Dijkhuizen, L.; Leemhuis, H. The evolution of cyclodextrin glucanotransferase product specificity (2009), Appl. Microbiol. Biotechnol., 84, 119-133.
[Leemhuis 2010] Leemhuis, H.; Kelly, R.M.; Dijkhuizen, L. Engineering of cyclodextrin glucanotransferases and the impact for biotechnological applications (2010), Appl. Microbiol. Biotechnol., 85, 823-835.
[Savergave 2008] Savergave, L.; Dhule, S.; Jogdand, V.; Nene, S.; Gadre, R. Production and single step purification of cyclodextrin glycosyltransferase from alkalophilic Bacillus firmus by ion exchange chromatography (2008), Biochem. Eng. J., 39, 510-515.
[Atanasova 2009] Atanasova, N.; Kitayska, T.; Yankov, D.; Safarikova, M.; Tonkova, A. Cyclodextrin glucanotransferase production by cell biocatalysts of alkaliphilic bacilli (2009), Biochem. Eng. J., 46, 278-285.
[Moriwaki 2009] Moriwaki, C.; Ferreira, L.; Rodella, J.; Matioli, G. A novel cyclodextrin glycosyltransferase from Bacillus sphaericus strain 41: production, characterization and catalytic properties (2009), Biochem. Eng. J., 48, 124-131.
[Svensson 2009] Svensson, D.; Ulvenlund, S.; Adlercreutz, P. Efficient synthesis of a long carbohydrate chain alkyl glycoside catalyzed by cyclodextrin glycosyltransferase (CGTase) (2009), Biotechnol. Bioeng., 104, 854-861.
[Kuo 2009] Kuo, C.C.; Lin, C.A.; Chen, J.Y.; Lin, M.T.; Duan, K.J. Production of cyclodextrin glucanotransferase from an alkalophilic Bacillus sp. by pH-stat fed-batch fermentation (2009), Biotechnol. Lett., 31, 1723-1727.
[Fiedorowicz 2009] Fiedorowicz, M.; Khachatryan, G.; Konieczna-Molenda, A.; Tomasik, P. Formation of cyclodextrins with cyclodextrin glucosyltransferase stimulated with polarized light (2009), Biotechnol. Prog., 25, 147-150.
[Lo 2009] Lo, P.; Tan, C.; Hassan, O.; Ahmad, A.; Mahadi, N.; Illias, R. Improvement of excretory overexpression for Bacillus sp. G1 cyclodextrin glucanotransferase (CGTase) in recombinant Escherichia coli through medium optimization (2009), Biotechnology, 8, 184-193.
[Yoon 2009] Yoon, S.H.; Bruce Fulton, D.; Robyt, J.F. Synthesis of dopamine and L-DOPA-alpha-glycosides by reaction with cyclomaltohexaose catalyzed by cyclomaltodextrin glucanyltransferase (2009), Carbohydr. Res., 344, 2349-2356.
[Costa 2009] Costa, H.; del Canto, S.; Ferrarotti, S.; de Jimenez Bonino, M.B. Structure-function relationship in cyclodextrin glycosyltransferase from Bacillus circulans DF 9R (2009), Carbohydr. Res., 344, 74-79.
[Gaston 2009] Gaston, J.; Szerman, N.; Costa, H.; Krymkiewicz, N.; Ferrarotti, S. Cyclodextrin glycosyltransferase from Bacillus circulans DF 9R: activity and kinetic studies (2009), Enzyme Microb. Technol., 45, 36-41.
[Zhekova 2008] Zhekova, B.; Pishtiyski, I.; Stanchev, V. Investigation on cyclodextrin production with cyclodextrin glucanotransferase from Bacillus megaterium (2008), Food Technol. Biotechnol., 46, 328-334.
[Li 2009c] Li, Z.F.; Zhang, J.Y.; Sun, Q.; Wang, M.; Gu, Z.B.; Du, G.C.; Wu, J.; Chen, J. Mutations of lysine 47 in cyclodextrin glycosyltransferase from Paenibacillus macerans enhance beta-cyclodextrin specificity (2009), J. Agric. Food Chem., 57, 8386-8391.
[Kaulpiboon 2010a] Kaulpiboon, J.; Pongsawasdi, P.; Zimmermann, W. Altered product specificity of a cyclodextrin glycosyltransferase by molecular imprinting with cyclomaltododecaose (2010), J. Mol. Recognit., 23, 480-485.
[Zhekova 2009] Zhekova, B.; Dobrev, G.; Stanchev, V.; Pishtiyski, I. Approaches for yield increase of ?-cyclodextrin formed by cyclodextrin glucanotransferase from Bacillus megaterium (2009), World J. Microbiol. Biotechnol., 25, 1043-1049.
[Rostinawati 2015] Rostinawati, T.; Riani, C.; Elfahmi, E.; Sumirtapura, Y.; Retnoningrum, D. Y93F substitution of cyclodextrin glucanotransferase from Bacillus sp. A2-5a and its enzyme characterization (2015), Biotechnology, 14, 181-187.
[Schoeffer 2013] Schoeffer, J.d.a..N.; Klein, M.P.; Rodrigues, R.C.; Hertz, P.F. Continuous production of beta-cyclodextrin from starch by highly stable cyclodextrin glycosyltransferase immobilized on chitosan (2013), Carbohydr. Polym., 98, 1311-1316.
[Abdel-Naby 2015] Abdel-Naby, M.A.; Fouad, A.A.; El-Refai, H.A. Catalytic and thermodynamic properties of glycosylated Bacillus cereus cyclodextrin glycosyltransferase (2015), Int. J. Biol. Macromol., 76, 132-137.
[Dura 2016] Dura, A.; Rosell, C.M. Physico-chemical properties of corn starch modified with cyclodextrin glycosyltransferase (2016), Int. J. Biol. Macromol., 87, 466-472.
[Chen 2015] Chen, F.; Xie, T.; Yue, Y.; Qian, S.; Chao, Y.; Pei, J. Molecular dynamic analysis of mutant Y195I alpha-cyclodextrin glycosyltransferase with switched product specificity from alpha-cyclodextrin to beta-cyclodextrin (2015), J. Mol. Model., 21, 208.
[Koo 2015] Koo, Y.; Lee, H.; Jeon, H.; Choi, H.; Choung, W.; Shim, J. Development and characterization of cyclodextrin glucanotransferase as a maltoheptaose-producing enzyme using site-directed mutagenesis (2015), Protein Eng. Des. Sel., 28, 531-537.
[Lee 2013] Lee, Y.; Zhou, Y.; Park, D.; Chang, J.; Choi, Y. beta-Cyclodextrin production by the cyclodextrin glucanotransferase from Paenibacillus illinoisensis ZY-08: Cloning, purification, and properties (2013), World J. Microbiol. Biotechnol., 29, 865-873.
[Yu 2015] Yu, X.; Yang, J.; Li, B.; Yuan, H. High efficiency transformation of stevioside into a single mono-glycosylated product using a cyclodextrin glucanotransferase from Paenibacillus sp. CGMCC 5316 (2015), World J. Microbiol. Biotechnol., 31, 1983-1991.
[Shwetha 2017] Shwetha, V.; More, S.; Uday, M. Screening, optimization and production of a novel beta-cyclodextrinase by Bacillus flexus MSBC 2 (2017), Curr. Trends Biotechnol. Pharm., 11, 136-143 .
[de la Horra 2018] de la Horra, A.; Steffolani, E.; Barrera, G.; Ribotta, P.; Leon, A. The role of cyclodextrinase and glucose oxidase in obtaining gluten-free laminated baked products (2018), Eur. Food Res. Technol., 244, 1341-1351 .
[Han 2020] Han, R.; Ni, J.; Zhou, J.; Dong, J.; Xu, G.; Ni, Y. Engineering of cyclodextrin glycosyltransferase reveals pH-regulated mechanism of enhanced long-chain glycosylated sophoricoside specificity (2020), Appl. Environ. Microbiol., 86, e00004-20 .
[Tao 2020] Tao, X.; Su, L.; Wang, L.; Chen, X.; Wu, J. Improved production of cyclodextrin glycosyltransferase from Bacillus stearothermophilus NO2 in Escherichia coli via directed evolution (2020), Appl. Microbiol. Biotechnol., 104, 173-185 .
[Rajput 2016] Rajput, K.N.; Patel, K.C.; Trivedi, U.B. beta-Cyclodextrin production by cyclodextrin glucanotransferase from an alkaliphile Microbacterium terrae KNR 9 using different starch substrates (2016), Biotechnol. Res. Int., 2016, 2034359 .
[Schoeffer 2017] Schoeffer, J.D.N.; Matte, C.R.; Charqueiro, D.S.; de Menezes, E.W.; Costa, T.M.H.; Benvenutti, E.V.; Rodrigues, R.C.; Hertz, P.F. Effects of immobilization, pH and reaction time in the modulation of alpha-, beta- or gamma-cyclodextrins production by cyclodextrin glycosyltransferase Batch and continuous process (2017), Carbohydr. Polym., 169, 41-49 .
[Ji 2020] Ji, H.; Bai, Y.; Li, X.; Zheng, D.; Shen, Y.; Jin, Z. Structural and property characterization of corn starch modified by cyclodextrin glycosyltransferase and specific cyclodextrinase (2020), Carbohydr. Polym., 237, 116137 .
[Tao 2019] Tao, X.; Su, L.; Wu, J. Current studies on the enzymatic preparation 2-O-alpha-D-glucopyranosyl-L-ascorbic acid with cyclodextrin glycosyltransferase (2019), Crit. Rev. Biotechnol., 39, 249-257 .
[Sonnendecker 2019a] Sonnendecker, C.; Zimmermann, W. Domain shuffling of cyclodextrin glucanotransferases for tailored product specificity and thermal stability (2019), FEBS Open Bio, 9, 384-395 .
[Li 2016b] Li, Z.; Huang, M.; Gu, Z.; Holler, T.; Cheng, L.; Hong, Y.; Li, C. Asp577 mutations enhance the catalytic efficiency of cyclodextrin glycosyltransferase from Bacillus circulans (2016), Int. J. Biol. Macromol., 83, 111-116 .
[Koh 2016] Koh, D.W.; Park, M.O.; Choi, S.W.; Lee, B.H.; Yoo, S.H. Efficient biocatalytic production of cyclodextrins by combined action of amylosucrase and cyclodextrin glucanotransferase (2016), J. Agric. Food Chem., 64, 4371-4375 .
[Xia 2017] Xia, L.; Bai, Y.; Mu, W.; Wang, J.; Xu, X.; Jin, Z. Efficient synthesis of glucosyl-beta-cyclodextrin from maltodextrins by combined action of cyclodextrin glucosyltransferase and amyloglucosidase (2017), J. Agric. Food Chem., 65, 6023-6029 .
[Gonzalez-Alfonso 2018] Gonzalez-Alfonso, J.L.; Leemans, L.; Poveda, A.; Jimenez-Barbero, J.; Ballesteros, A.O.; Plou, F.J. Efficient alpha-glucosylation of epigallocatechin gallate catalyzed by cyclodextrin glucanotransferase from Thermoanaerobacter species (2018), J. Agric. Food Chem., 66, 7402-7408 .
[Chen 2017] Chen, X.; Huang, L.; Sun, J.; Liu, J.; Wang, W.; Sun, M.; Hao, J. Production and characterization of a new alpha-cyclodextrin glycosyltransferase from a marine strain of Bacillus sp. Y112 (2017), J. Biobased Mat. Bioenergy, 11, 236-241 .
[Lin 2016] Lin, Y.; Show, P.; Yap, Y.; Ariff, A.; Mohammad Annuar, M.; Lai, O.; Tang, T.; Juan, J.; Ling, T. Production of gamma-cyclodextrin by Bacillus cereus cyclodextrin glycosyltransferase using extractive bioconversion in polymer-salt aqueous two-phase system (2016), J. Biosci. Bioeng., 121, 692-696 .
[Zhang 2017] Zhang, J.; Zhang, Y.; Li, M. High-level secretion and characterization of cyclodextrin glycosyltransferase in recombinant Komagataella phaffii (2017), J. Biotechnol., 259, 126-134 .
[Nazir 2018] Nazir, S.; Sulistyo, J.; Hashmi, M.; Ho, A.; Khan, M. Enzymatic synthesis of polyphenol glycosides catalyzed by transglycosylation reaction of cyclodextrin glucanotransferase derived from Trichoderma viride (2018), J. Food Sci. Technol., 55, 3026-3034 .
[Han 2017] Han, R.; Ge, B.; Jiang, M.; Xu, G.; Dong, J.; Ni, Y. High production of genistein diglucoside derivative using cyclodextrin glycosyltransferase from Paenibacillus macerans (2017), J. Ind. Microbiol. Biotechnol., 44, 1343-1354 .
[Li 2016c] Li, C.; Xu, Q.; Gu, Z.; Chen, S.; Wu, J.; Hong, Y.; Cheng, L.; Li, Z. Cyclodextrin glycosyltransferase variants experience different modes of product inhibition (2016), J. Mol. Catal. B, 133, 203-210 .
[Huang 2016] Huang, M.; Ren, J.; Li, C.; Gu, Z.; Hong, Y.; Cheng, L.; Li, Z. Double mutations enhance beta-cyclization activity of cyclodextrin glycosyltransferase from Bacillus circulans (2016), J. Mol. Catal. B, 133, S100-S105 .
[Sonnendecker 2017] Sonnendecker, C.; Wei, R.; Kurze, E.; Wang, J.; Oeser, T.; Zimmermann, W. Efficient extracellular recombinant production and purification of a Bacillus cyclodextrin glucanotransferase in Escherichia coli (2017), Microb. Cell Fact., 16, 87 .
[Sonnendecker 2019b] Sonnendecker, C.; Melzer, S.; Zimmermann, W. Engineered cyclodextrin glucanotransferases from Bacillus sp. G-825-6 produce large-ring cyclodextrins with high specificity (2019), MicrobiologyOpen, 8, e00757 .
[Zhang 2018] Zhang, J.; Li, M.; Zhang, Y. Enhancing the thermostability of recombinant cyclodextrin glucanotransferase via optimized stabilizer (2018), Process Biochem., 67, 64-70 .
[Li 2020] Li, X.; Sun, J.; Wang, W.; Guo, J.; Song, K.; Hao, J. Site-saturation mutagenesis of proline 176 in cyclodextrin glucosyltransferase from Bacillus sp. Y112 effects product specificity and enzymatic properties (2020), Process Biochem., 94, 180-189 .
[Castillo 2018] Castillo, J.; Caminata Landriel, S.; Sanchez Costa, M.; Taboga, O.A.; Berenguer, J.; Hidalgo, A.; Ferrarotti, S.A.; Costa, H. A single mutation in cyclodextrin glycosyltransferase from Paenibacillus barengoltzii changes cyclodextrin and maltooligosaccharides production (2018), Protein Eng. Des. Sel., 31, 399-407 .
[Li 2017b] Li, Y.; Wei, L.; Zhu, Z.; Li, S.; Wang, J.; Xin, Q.; Wang, H.; Lu, F.; Qin, H. Rational design to change product specificities and thermostability of cyclodextrin glycosyltransferase from Paenibacillus sp. (2017), RSC Adv., 7, 13726-13732 .
[M. Gholizadeh 2016] M. Gholizadeh, H.; Khesali Aghtaei, H.; Sanjari, S.; Vahabzadeh, F. Bacillus sp. DSM 2523 entrapped within chitosan beads used as the whole cell biocatalyst for the production of cyclodextrin glucanotransferase in a fluidized bed bioreactor (2016), Starch Staerke, 68, 989-998 .
[Jia 2018] Jia, X.; Ye, X.; Chen, J.; Lin, X.; Vasseur, L.; You, M. Purification and biochemical characterization of a cyclodextrin glycosyltransferase from Geobacillus thermoglucosidans CHB1 (2018), Starch Staerke, 70, 1700016 .